S-adenosyl-L-methionine biosynthesis in Actinobacillus pleuropneumoniae serotype 3 (strain JL03)

Class: Amino-acid biosynthesis

Sub-pathway: S-adenosyl-L-methionine from L-methionine
Step 1 of 1: S-adenosylmethionine synthase, gene metK (APJL_1096), UniProt B0BQ17, EC 2.5.1.6
  L-methionine + ATP + H2O = S-adenosyl-L-methionine + phosphate + diphosphate [RHEA:21080]
  Cofactors: Mg(2+), K(+)
  Location: Cytoplasm
  Function: Catalyzes the formation of S-adenosylmethionine (AdoMet) from methionine and ATP. The overall synthetic reaction is composed of two sequential steps, AdoMet formation and the subsequent tripolyphosphate hydrolysis which occurs prior to release of AdoMet from the enzyme.
  Evidence for the pathway: by sequence model
